Enzyme: NINL
Organism: Homo sapiens
Modification: phosphorylation
Protein name: Ninein-like protein

Substrates and sites (the sources may list a subunit or partner of the modifying enzyme):
- PLK1: Ser87 [KEA; PMID 12852856]